Relations of Homo sapiens DLEU2 in Comparative Toxicogenomics Database, through Pathway Commons
Gene-to-gene relations here were derived automatically, often by joining two papers through a shared chemical. They need not mean that one gene acts on the other.

DLEU2 has its expression controlled by NOG [PMID 27188386].
DLEU2 is affected by (-)-epigallocatechin 3-gallate [PMID 22079256]; 17beta-estradiol [PMID 15072547]; 8-Br-cAMP [PMID 22079614]; Arsenic Trioxide [PMID 26705709]; BKM120 [PMID 36139627]; CGP 52608 [PMID 28238834]; Copper [PMID 20971185]; Dasatinib [PMID 20579391]; afimoxifene [PMID 15072547]; aflatoxin B1 [PMID 27153756]; aristolochic acid A [PMID 33212167]; benzo[a]pyrene diol epoxide I [PMID 19150397]; bisphenol A [PMID 27685785, 29275510]; cisplatin [PMID 27392435]; cobalt dichloride [PMID 19376846]; cycloheximide [PMID 15072547]; dorsomorphin [PMID 27188386]; fulvestrant [PMID 15072547]; leflunomide [PMID 28988120]; lucanthone [PMID 21148553]; methylmercury chloride [PMID 23179753, 28001369]; ochratoxin A [PMID 19287073]; paracetamol [PMID 26690555]; perfluorooctanoic acid [PMID 36326898]; pinosylvin [PMID 23333577].
DLEU2 is affected by potassium chromate [PMID 22079256]; propofol [PMID 35238236]; raloxifene hydrochloride [PMID 19429434]; sodium arsenite [PMID 34032870]; sotorasib [PMID 36139627]; thimerosal [PMID 27188386]; trametinib [PMID 36139627]; trichostatin A [PMID 24935251, 26272509, 27188386]; valproic acid [PMID 23179753, 24935251, 28001369]; vorinostat [PMID 27188386].
DLEU2 is in a complex with RORA.